EC 4.2.3.169: 7-epi-alpha-eudesmol synthase (BRENDA)

Protein in Streptomyces viridochromogenes: SSQG_07226 (D9XD61) [Rabe 2016]
Natural substrates and products in Streptomyces viridochromogenes: (2E,6E)-farnesyl diphosphate + H2O -> 7-epi-alpha-eudesmol + diphosphate [Rabe 2016]
Substrates and products in Streptomyces viridochromogenes: (2E,6E)-farnesyl diphosphate + H2O -> 7-epi-alpha-eudesmol + diphosphate (no activity with geranyl diphosphate and geranylgeranyl diphosphate. 7-epi-alpha-Eudesmol biosynthesis proceeds via reprotonation of the neutral intermediate hedycaryol) [Rabe 2016]
Temperature optimum in Streptomyces viridochromogenes: 28 °C (assay at) [Rabe 2016]
Cloning in Streptomyces viridochromogenes: expression in Escherichia coli BL21 [Rabe 2016]

Protein in Streptomyces viridochromogenes DSM 40736: SSQG_07226 (D9XD61) [Rabe 2016]
Natural substrates and products in Streptomyces viridochromogenes DSM 40736: (2E,6E)-farnesyl diphosphate + H2O -> 7-epi-alpha-eudesmol + diphosphate [Rabe 2016]
Substrates and products in Streptomyces viridochromogenes DSM 40736: (2E,6E)-farnesyl diphosphate + H2O -> 7-epi-alpha-eudesmol + diphosphate (no activity with geranyl diphosphate and geranylgeranyl diphosphate. 7-epi-alpha-Eudesmol biosynthesis proceeds via reprotonation of the neutral intermediate hedycaryol) [Rabe 2016]

References:
[Rabe 2016] Rabe, P.; Schmitz, T.; Dickschat, J.S. Mechanistic investigations on six bacterial terpene cyclases (2016), Beilstein J. Org. Chem., 12, 1839-1850.